Defective CUBN causes MGA1

Organism: Homo sapiens
Source: Reactome R-HSA-3359463

Defects in the CUBN gene cause recessive hereditary megaloblastic anemia 1 (RH-MGA1 aka MGA1 Finnish type or Imerslund-Grasbeck syndrome, I-GS; MIM:261100). The Finnish cases described by Grasbeck et al. were caused by defects in CUBN (Grasbeck et al. 1960). The resultant malabsorption of Cbl (cobalamin, vitamin B12) leads to impaired B12-dependent folate metabolism and ultimately impaired thymine synthesis and DNA replication.
References, PMID: 13828999

Parent pathway: Defects in cobalamin (B12) metabolism

Steps:

(1) Defective CUBN does not transport GIF:Cbl
Failed reaction: it does not take place, and no products form. Normal inputs: CUBN P1297L:AMN [plasma membrane] + CBLIF:RCbl [extracellular region]
In preparation for internalisation, the gastric intrinsic factor:cobalamin (GIF:Cbl) complex interacts with the cubilin:protein amnionless complex (CUBN:AMN). CUBN is a cotransporter facilitating uptake of lipoproteins, vitamins and iron. Protein amnionless (AMN) is a necessary component which directs subcellular localization and endocytosis of GIF:Cbl.
Defects in CUBN cause recessive hereditary megaloblastic anemia 1 (RH-MGA1 aka MGA1 Finnish type or Imerslund-Grasbeck syndrome, I-GS; MIM:261100). The Finnish cases described by Grasbeck et al. were caused by defects in CUBN whereas the Norwegian cases described by Imerslund were due to defects in AMN (Grasbeck et al. 1960, Imerslund 1960 respectively). The resultant malabsorption of Cbl (vitamin B12) leads to impaired B12-dependent folate metabolism and ultimately impaired thymine synthesis and DNA replication. Cells involved in erythropoiesis are particularly affected. MGA1 occurs worldwide, but its prevalence is higher in several Middle Eastern countries, in Norway and highest in Finland (0.8 in 100,000). The P1297L mutation in CUBN is most commonly found in Finland (Aminoff et al. 1999, Kristiansen et al. 2000).
Where:
  CUBN P1297L:AMN = complex of CUBN P1297L, AMN
  CBLIF:RCbl = complex of RCbl, CBLIF
  RCbl = R-cob(III)alamin
References, PMID: 13828999, 13852753, 10887099, 10080186

Genes (3): AMN, CBLIF, CUBN